Type: synthetic organic

Targets:
1. ALK receptor tyrosine kinase [ALK] (inhibitor, inhibition; pIC50 8.5; human; PMID 27527804)
2. protein tyrosine kinase 2 [PTK2] (inhibitor, inhibition; pIC50 8.7; human; PMID 27527804)

Ligand: CEP-37440